ARHGEF17: pathway-derived functional interactions
Reactome functional interaction network. Organism: Homo sapiens.

- ARHGEF17 acts on [activation, catalysis] RHOA.
- ARHGEF17 acts on [catalysis] RAC1, RHOB, RHOC.